Organism: Homo sapiens

Subunits:
Torsin-1A (TOR1A, UniProt O14656), EC 3.6.4.-. Protein with chaperone functions important for the control of protein folding, processing, stability and localization as well as for the reduction of misfolded protein aggregates. Involved in the regulation of synaptic vesicle recycling, controls STON2 protein stability in collaboration with the COP9 signalosome complex (CSN). In the nucleus, may link the cytoskeleton with the nuclear envelope, this mechanism seems to be crucial for the control of nuclear polarity, cell movement and, specifically in neurons, nuclear envelope integrity. Participates in the cellular trafficking and may regulate the subcellular location of multipass membrane proteins such as the dopamine transporter SLC6A3, leading to the modulation of dopamine neurotransmission. In the endoplasmic reticulum, plays a role in the quality control of protein folding by increasing clearance of misfolded proteins such as SGCE variants or holding them in an intermediate state for proper refolding. May have a redundant function with TOR1B in non-neural tissues.
Torsin-1B (TOR1B, UniProt O14657), EC 3.6.4.-. May serve as a molecular chaperone assisting in the proper folding of secreted and/or membrane proteins. Plays a role in non-neural cells nuclear envelope and endoplasmic reticulum integrity. May have a redundant function with TOR1A in non-neural tissues.

Enzyme or complex: TorsinA-TorsinB complex